Reaction: D-Allose + NAD+ <-> NADH + D-Aldonolactone (SABIO-RK)

Pseudomonas reinekei: aldose 1-dehydrogenase (EC 1.1.1.121).
  - D-Allose + NAD+ => NADH + D-Aldonolactone; rate law Michaelis-Menten; pH 8.1, 25 °C; Km(D-Allose) 0.013 M, concentration(NAD+) 0.002 M